L-Sorbosone (cpd20927) in ModelSEED biochemistry

formula C6H10O6, charge 0, mass 178.0; SMILES O=CC(=O)[C@@H](O)[C@H](O)[C@@H](O)CO; InChIKey DCNMIDLYWOTSGK-KVQBGUIXSA-N

Synonyms: (3S,4R,5S)-3,4,5,6-tetrahydroxy-2-oxohexanal; 1-Dehydro-L-sorbose; 1-dehydro-L-sorbose; 2-dehydro-L-gulose; L-xylo-hexos-2-ulose

KEGG C19679; MetaCyc L-SORBOSONE; ChEBI 48657

Formed in:
- L-Sorbose + A <=> AH2 + L-Sorbosone (rxn16395, EC 1.1.99.32)
- L-Sorbose + Acceptor <=> L-Sorbosone + Donor-H2 (rxn25145, EC 1.1.99.32)
- L-Sorbosone [outside] <=> L-Sorbosone [inside] (rxn29477)
- H+ [outside] + L-Sorbosone [outside] <=> H+ [inside] + L-Sorbosone [inside] (rxn29650)
- H2O [inside] + ATP [inside] + L-Sorbosone [outside] => ADP [inside] + Phosphate [inside] + H+ [inside] + L-Sorbosone [inside] (rxn29773)
- Acceptor + keto-L-sorbose <=> L-Sorbosone + Donor-H2 (rxn42587, EC 1.1.99.32)
- L-Sorbose + Sulfur-Acceptors <=> 2 H+ + L-Sorbosone + Donor-H2 (rxn49648)
Consumed in:
- L-Sorbosone <=> L-sorbosone 2,6-lactone (rxn25141)
- L-Sorbosone <=> L-sorbosone 1,4-lactone (rxn25142)